6'''-hydroxyparomomycin (cpd24213) in ModelSEED biochemistry

formula C23H47N4O15, charge 3, mass 616.0; SMILES N[C@H]1[C@@H](O[C@H]2[C@@H](O)[C@H](O[C@@H]3[C@@H](O)[C@H]([NH3+])C[C@H]([NH3+])[C@H]3O[C@H]3O[C@H](CO)[C@@H](O)[C@H](O)[C@H]3[NH3+])O[C@@H]2CO)O[C@H](CO)[C@@H](O)[C@@H]1O; InChIKey VCHIDEKSPVNIGR-VZXHOKRSSA-Q

MetaCyc CPD-14187

Formed in:
- H2O [inside] + ATP [inside] + 6'''-hydroxyparomomycin [inside] => ADP [inside] + Phosphate [inside] + H+ [inside] + 6'''-hydroxyparomomycin [outside] (rxn18815, EC 3.6.3.44)
- H2O + 2'''-acetyl-6'''-hydroxyparomomycin => Acetate + H+ + 6'''-hydroxyparomomycin (rxn23470, EC 3.5.1.-)
Consumed in:
- O2 + H+ + 6'''-hydroxyparomomycin => H2O2 + 6'''-oxoparomomycin (rxn23471, EC 1.1.3.-)